Pathway figure: Mapping of meta-analysis data onto biochemical pathways
Paper: Evaluation of Metabolic and Synaptic Dysfunction Hypotheses of Alzheimer’s Disease (AD): A Meta-Analysis of CSF Markers. Roni Manyevitch, et al. Curr Alzheimer Res. 2018 Feb;15(2):164-181. PMC5769087, F3

Caption: Mapping of meta-analysis data onto biochemical pathways. Several metabolic and synaptic pathways are depicted. Metabolic pathways include anaplerosis, glycolysis, and the pentose phosphate pathway (PPP), all shown as boxes. The synaptic pathways include the cholinergic (boxed), glutamatergic (boxed) and GABA. The relevant metabolic enzymes and CSF metabolites and amino acids were mapped to these biochemical pathways, with increases (green arrows) or decreases (red arrows), and significant changes denoted with their p-values. Note: for simplicity, several additional sources of glutamate are not depicted e.g. from the TCA cycle. For enzyme data lacking standard deviation, these values were imputed. The GDH fold change based on 1 publication [].
